Ortholog: HSP70 co-chaperone SNL1
KEGG ortholog K14017
Symbol: SNL1

## Pathways
* Protein processing in endoplasmic reticulum (map04141)

## Functional classification
* KEGG Orthology (KO) > Brite Hierarchies > Protein families: genetic information processing > Messenger RNA biogenesis
* Messenger RNA biogenesis > Eukaryotic type > mRNA surveillance and transport factors > Transport factors > Nuclear pore complex

## Genes in model organisms
* Saccharomyces cerevisiae (budding yeast): SNL1

## Cross-references
* TC: 1.I.1.1

## References
* Sondermann H et al. Prediction of novel Bag-1 homologs based on structure/function analysis identifies Snl1p as an Hsp70 co-chaperone in Saccharomyces cerevisiae. J Biol Chem 277:33220-7 (2002) PMID:12105220
